MNXR104661: 4 hydroxycinnamate formation

Reaction: (E)-4-coumarate + H2O = (2R)-2-hydroxy-3-(4-hydroxyphenyl)propanoate
Mass and charge balanced.
EC numbers: 4.2.1.-

The same reaction in each source database:
- BiGG T4HCINNMFM (4 hydroxycinnamate formation): Trans 4 Hydroxycinnamate C9H7O3 + H2O H2O = 3  4 Hydroxyphenyl lactate C9H9O4
- KEGG R08766 (3-(4-hydroxyphenyl)lactate hydro-lyase (4-coumarate-forming)): (R)-3-(4-Hydroxyphenyl)lactate <=> 4-Coumarate + H2O
- ModelSEED rxn13400 (3-(4-hydroxyphenyl)lactate hydro-lyase (4-coumarate-forming); 4-hydroxycinnamate formation; R08766): HPL = H2O + 4-Coumarate
- ModelSEED rxn15779 (3-(4-hydroxyphenyl)lactate hydro-lyase (4-coumarate-forming); R08766): (R)-3-(4-Hydroxyphenyl)lactate = H2O + 4-Coumarate
- ModelSEED rxn30435 (4-hydroxycinnamate formation; 3-(4-hydroxyphenyl)lactate hydro-lyase (4-coumarate-forming); T4HCINNMFM): HPL = H2O + 4-Coumarate
- VMH T4HCINNMFM: 3-(4-hydroxyphenyl)lactate => Water + trans-4-coumarate
